# cellobiose degradation locus of Corynebacterium glutamicum (PUL0570)

Experimentally studied polysaccharide utilization locus (dbCAN-PUL).
Substrate: cellobiose
Direction: degradation
Organism: Corynebacterium glutamicum
Genome: AF508972, 1307-5555
Loci: bglFAG
Evidence: clone and expression, enzyme activity assay
PMID: 12777497
CAZyme families: GH1
Paper: A single V317A or V317M substitution in Enzyme II of a newly identified beta-glucoside phosphotransferase and utilization system of Corynebacterium glutamicum R extends its specificity towards cellobiose. 12777497, Microbiology (Reading). 2003 Jun;149(Pt 6):1569-1580. doi: 10.1099/mic.0.26053-0.

A catabolic system involved in the utilization of beta-glucosides in Corynebacterium glutamicum R and its spontaneous mutant variants allowing uptake of cellobiose were investigated. The system comprises a beta-glucoside-specific Enzyme IIBCA component (gene bglF) of the phosphotransferase system (PTS), a phospho-beta-glucosidase (bglA) and an antiterminator protein (bglG) from the BglG/SacY family of transcription regulators. The results suggest that transcription antitermination is involved in control of induction and carbon catabolite repression of bgl genes, which presumably form an operon. Functional analysis of the bglF and bglA products revealed that they are simultaneously required for uptake, phosphorylation and breakdown of methyl beta-glucoside, salicin and arbutin. Although cellobiose is not normally a substrate for BglF permease and is not utilized by C. glutamicum R, cellobiose-utilizing mutants can be obtained. The mutation responsible was mapped to the bgl locus and sequenced, and point mutations were found in codon 317 of bglF. These led to substitutions V317A and/or V317M near the putative PTS active-site H313 in the membrane-spanning IIC domain of BglF and allowed BglF to act on cellobiose. Such results strengthen the evidence that the IIC domains can be regarded as selectivity filters of the PTS.

Genes in order:

bglF, 197-2053 (+): transporter, TC 4.A.1.2.5
bglA, 2114-3523 (+): CAZyme, GH1
bglG, 3563-4432 (+): transcription antiterminator protein